Curated chemical-gene interactions, Comparative Toxicogenomics Database (part 13 of 13)
Organism: Mus musculus

- [the compound co-treated with NQO1 protein mutant form] affects reactive oxygen species metabolic process, in Pancreas (PMID 23458895)
- [the compound co-treated with sodium arsenite] results in increased reactive oxygen species metabolic process, in Pancreas (PMID 39675543)
- [[the compound co-treated with sodium arsenite] results in increased reactive oxygen species metabolic process] which results in increased abundance of Reactive Oxygen Species, in Pancreas (PMID 39675543)
- the compound results in increased reactive oxygen species metabolic process, in Olfactory Receptor Neurons (PMID 20976160)
- the compound results in increased reactive oxygen species metabolic process, in Pancreas (PMID 39675543)
- [the compound results in increased reactive oxygen species metabolic process] which results in increased abundance of Reactive Oxygen Species, in Pancreas (PMID 39675543)
- TERT protein inhibits the reaction [[[the compound co-treated with Dietary Fats] affects reactive oxygen species metabolic process] which results in increased abundance of Reactive Oxygen Species], in Kidney (PMID 39265716)
- [Dietary Fats co-treated with the compound] results in decreased regulation of bile acid metabolic process, in Liver (PMID 29382564)
- [Dietary Fats co-treated with the compound] results in decreased regulation of bile acid metabolic process, in Ileum (PMID 29382564)
- [[Dietary Fats co-treated with the compound] results in decreased regulation of bile acid metabolic process] which results in decreased abundance of Cholic Acid, in Liver (PMID 29382564)
- [[Dietary Fats co-treated with the compound] results in decreased regulation of bile acid metabolic process] which results in decreased abundance of Deoxycholic Acid, in Liver (PMID 29382564)
- [[Dietary Fats co-treated with the compound] results in decreased regulation of bile acid metabolic process] which results in decreased abundance of muricholic acid, in Liver (PMID 29382564)
- [[Dietary Fats co-treated with the compound] results in decreased regulation of bile acid metabolic process] which results in decreased abundance of muricholic acid, in Ileum (PMID 29382564)
- [[Dietary Fats co-treated with the compound] results in decreased regulation of bile acid metabolic process] which results in decreased hydroxylation of Bile Acids and Salts, in Ileum (PMID 29382564)
- [[Dietary Fats co-treated with the compound] results in decreased regulation of bile acid metabolic process] which results in increased abundance of Taurocholic Acid, in Liver (PMID 29382564)
- [[Dietary Fats co-treated with the compound] results in decreased regulation of bile acid metabolic process] which results in increased abundance of tauromuricholic acid, in Liver (PMID 29382564)
- [[Dietary Fats co-treated with the compound] results in decreased regulation of bile acid metabolic process] which results in increased abundance of tauromuricholic acid, in Ileum (PMID 29382564)
- the compound inhibits the reaction [[Dietary Fats results in decreased regulation of bile acid metabolic process] which results in decreased abundance of ursodoxicoltaurine], in Liver (PMID 29382564)
- the compound inhibits the reaction [[Dietary Fats results in decreased regulation of bile acid metabolic process] which results in increased abundance of Chenodeoxycholic Acid], in Liver (PMID 29382564)
- the compound inhibits the reaction [[Dietary Fats results in decreased regulation of bile acid metabolic process] which results in increased abundance of hyodeoxycholic acid], in Liver (PMID 29382564)
- the compound inhibits the reaction [[Dietary Fats results in decreased regulation of bile acid metabolic process] which results in increased abundance of Taurodeoxycholic Acid], in Liver (PMID 29382564)
- the compound promotes the reaction [[Dietary Fats results in decreased regulation of bile acid metabolic process] which results in increased abundance of Taurochenodeoxycholic Acid], in Liver (PMID 29382564)
- bergenin inhibits the reaction [[the compound co-treated with Dietary Fats] affects regulation of glucose metabolic process], in Blood (PMID 37482253)
- [Dietary Fats co-treated with the compound] results in decreased regulation of glucose metabolic process, in Blood (PMID 30129056)
- nuciferine inhibits the reaction [[Dietary Fats co-treated with the compound] results in decreased regulation of glucose metabolic process], in Blood (PMID 30129056)
- [the compound co-treated with Dietary Fats] affects regulation of glucose metabolic process, in Blood (PMID 37482253)
- the compound affects regulation of heart rate, in Heart (PMID 12477967)
- the compound affects the reaction [2-(4-(2-carboxyethyl)phenethylamino)-5'-N-ethylcarboxamidoadenosine affects regulation of heart rate], in Heart (PMID 26654777)
- the compound affects the reaction [Adenosine-5'-(N-ethylcarboxamide) affects regulation of heart rate], in Heart (PMID 26654777)
- [the compound co-treated with Dietary Fats] affects regulation of mitochondrial membrane potential, in Epididymis, Adipose Tissue, White, Adipocytes, Mitochondria (PMID 37337224)
- [the compound co-treated with Dietary Fats] affects regulation of mitochondrial membrane potential, in Kidney, Mitochondria (PMID 39265716)
- TERT protein inhibits the reaction [[the compound co-treated with Dietary Fats] affects regulation of mitochondrial membrane potential], in Kidney, Mitochondria (PMID 39265716)
- tianhuang inhibits the reaction [[the compound co-treated with Dietary Fats] affects regulation of mitochondrial membrane potential], in Epididymis, Adipose Tissue, White, Adipocytes, Mitochondria (PMID 37337224)
- the compound results in increased regulation of organ growth, in Kidney (PMID 10862828)
- Metformin inhibits the reaction [[the compound results in increased release of cytochrome c from mitochondria] which results in increased transport of CYCS protein], in Kidney, Mitochondria (PMID 34649470)
- phillyrin inhibits the reaction [[the compound results in increased release of cytochrome c from mitochondria] which results in increased transport of CYCS protein], in Kidney, Mitochondria (PMID 34649470)
- the compound results in increased release of cytochrome c from mitochondria, in Kidney, Mitochondria (PMID 34649470)
- [the compound results in increased release of cytochrome c from mitochondria] which results in increased transport of CYCS protein, in Kidney, Mitochondria (PMID 34649470)
- the compound results in increased response to arsenic-containing substance, in Hair (PMID 39675543)
- [the compound results in increased response to arsenic-containing substance] which results in increased abundance of Arsenic, in Hair (PMID 39675543)
- Resveratrol inhibits the reaction [the compound results in decreased response to insulin], in Liver (PMID 25808216)
- the compound results in decreased response to insulin, in Liver (PMID 25808216)
- Atorvastatin inhibits the reaction [the compound results in increased response to oxidative stress], in Cardiovascular System (PMID 17279352)
- FGF21 protein affects the reaction [the compound affects response to oxidative stress] (PMID 23499715)
- RAC1 protein inhibits the reaction [Atorvastatin inhibits the reaction [the compound results in increased response to oxidative stress]], in Cardiovascular System (PMID 17279352)
- the compound affects response to oxidative stress (PMID 23499715)
- [the compound co-treated with Particulate Matter] affects response to oxidative stress, in Lung (PMID 23147376)
- [the compound co-treated with Vehicle Emissions] affects response to oxidative stress, in Lung (PMID 23147376)
- the compound results in increased response to oxidative stress, in Kidney (PMID 18647412, 21381899)
- the compound results in increased response to oxidative stress, in Cardiovascular System (PMID 17279352)
- the compound results in increased response to oxidative stress, in Insulin-Secreting Cells (PMID 20446767)
- Telmisartan inhibits the reaction [the compound results in increased response to oxidative stress], in Kidney (PMID 21381899)
- Pioglitazone inhibits the reaction [the compound results in increased sensory perception of pain], in Nervous System (PMID 29606029)
- the compound results in increased sensory perception of pain, in Nervous System (PMID 29606029)
- the compound results in increased sensory perception of pain, in Foot (PMID 39299373)
- Diethylhexyl Phthalate promotes the reaction [[[the compound co-treated with Dietary Fats co-treated with Dietary Sugars] affects serotonin biosynthetic process] which results in decreased abundance of Serotonin], in Brain (PMID 32303808)
- [the compound co-treated with Dietary Fats co-treated with Dietary Sugars] affects serotonin biosynthetic process, in Brain (PMID 32303808)
- [[the compound co-treated with Dietary Fats co-treated with Dietary Sugars] affects serotonin biosynthetic process] which results in decreased abundance of Serotonin, in Brain (PMID 32303808)
- arachidonyl-2-chloroethylamide inhibits the reaction [the compound results in decreased short-term memory] (PMID 30607903)
- the compound results in decreased short-term memory (PMID 30607903)
- the compound results in decreased sperm motility, in Epididymis (PMID 30365938, 31682803)
- vitexin inhibits the reaction [the compound results in decreased sperm motility], in Epididymis (PMID 30365938)
- SMPD1 gene mutant form inhibits the reaction [[the compound affects sphingomyelin metabolic process] which affects the abundance of Sphingomyelins], in Retina, Mitochondria (PMID 32481596)
- 2-amino-6-boronohexanoic acid inhibits the reaction [the compound results in increased stress-induced premature senescence], in Retina, Endothelial Cells (PMID 29673160)
- ARG1 gene mutant form inhibits the reaction [the compound results in increased stress-induced premature senescence], in Retina (PMID 29673160)
- the compound results in increased stress-induced premature senescence, in Retina (PMID 29673160)
- [the compound co-treated with Dietary Fats] results in decreased succinate dehydrogenase (ubiquinone) activity, in Kidney, Mitochondria (PMID 39265716)
- TERT protein inhibits the reaction [[the compound co-treated with Dietary Fats] results in decreased succinate dehydrogenase (ubiquinone) activity], in Kidney, Mitochondria (PMID 39265716)
- the compound results in increased superoxide anion generation, in Aorta (PMID 29059224)
- Acrylamide promotes the reaction [the compound results in decreased superoxide dismutase activity], in Liver (PMID 34896238)
- Alendronate inhibits the reaction [the compound results in decreased superoxide dismutase activity], in Hippocampus (PMID 30481507)
- Alendronate inhibits the reaction [the compound results in decreased superoxide dismutase activity], in Frontal Lobe (PMID 30481507)
- [Dietary Fats co-treated with the compound] results in decreased superoxide dismutase activity, in Liver (PMID 27769711)
- Diethylhexyl Phthalate promotes the reaction [[the compound co-treated with Dietary Fats co-treated with Dietary Sugars] results in decreased superoxide dismutase activity], in Brain (PMID 32303808)
- Diethylhexyl Phthalate promotes the reaction [[the compound co-treated with Dietary Fats] results in decreased superoxide dismutase activity], in Liver (PMID 33484791)
- Donepezil inhibits the reaction [the compound results in decreased superoxide dismutase activity], in Hippocampus (PMID 30481507)
- Donepezil inhibits the reaction [the compound results in decreased superoxide dismutase activity], in Frontal Lobe (PMID 30481507)
- esculetin inhibits the reaction [[Dietary Fats co-treated with the compound] results in decreased superoxide dismutase activity], in Liver (PMID 27769711)
- Metformin inhibits the reaction [the compound results in decreased superoxide dismutase activity], in Kidney (PMID 34649470)
- phillyrin inhibits the reaction [the compound results in decreased superoxide dismutase activity], in Kidney (PMID 34649470)
- puerarin inhibits the reaction [the compound results in decreased superoxide dismutase activity], in Hippocampus (PMID 26511841)
- puerarin inhibits the reaction [the compound results in decreased superoxide dismutase activity], in Cerebral Cortex (PMID 26511841)
- rhodioloside inhibits the reaction [the compound results in decreased superoxide dismutase activity], in Testis (PMID 31682803)
- scutellarin inhibits the reaction [[the compound co-treated with Dietary Fats] results in decreased superoxide dismutase activity], in Heart (PMID 34610774)
- [the compound co-treated with Dietary Fats co-treated with Dietary Sugars] results in decreased superoxide dismutase activity, in Brain (PMID 32303808)
- [the compound co-treated with Dietary Fats] results in decreased superoxide dismutase activity, in Heart (PMID 34610774)
- [the compound co-treated with Dietary Fats] results in decreased superoxide dismutase activity, in Liver (PMID 33484791)
- the compound results in decreased superoxide dismutase activity, in Liver (PMID 34896238)
- the compound results in decreased superoxide dismutase activity, in Hippocampus (PMID 26511841, 30481507)
- the compound results in decreased superoxide dismutase activity, in Cerebral Cortex (PMID 26511841)
- the compound results in decreased superoxide dismutase activity, in Testis (PMID 31682803)
- the compound results in decreased superoxide dismutase activity, in Kidney (PMID 34649470)
- the compound results in decreased superoxide dismutase activity, in Frontal Lobe (PMID 30481507)
- Chlorpyrifos promotes the reaction [the compound results in increased T cell activation involved in immune response], in Liver (PMID 33524429)
- the compound results in increased T cell activation involved in immune response, in Liver (PMID 33524429)
- Chlorpyrifos affects the reaction [the compound affects T cell homeostasis], in Liver (PMID 33524429)
- Chlorpyrifos promotes the reaction [the compound affects T cell homeostasis], in Blood (PMID 33524429)
- the compound affects T cell homeostasis, in Blood (PMID 33524429)
- the compound affects T cell homeostasis, in Liver (PMID 33524429)
- Sildenafil Citrate inhibits the reaction [the compound results in decreased testosterone biosynthetic process], in Serum (PMID 30365938)
- the compound results in decreased testosterone biosynthetic process, in Serum (PMID 30365938)
- vitexin inhibits the reaction [the compound results in decreased testosterone biosynthetic process], in Serum (PMID 30365938)
- decursin inhibits the reaction [the compound results in decreased transmission of nerve impulse], in Sciatic Nerve (PMID 39299373)
- HSPA1A protein affects the reaction [KU-32 compound inhibits the reaction [the compound affects transmission of nerve impulse]], in Motor Neurons (PMID 20711301)
- HSPA1A protein affects the reaction [KU-32 compound inhibits the reaction [the compound results in decreased transmission of nerve impulse]], in Sensory Receptor Cells (PMID 24263156)
- HSPA1B protein affects the reaction [KU-32 compound inhibits the reaction [the compound affects transmission of nerve impulse]], in Motor Neurons (PMID 20711301)
- HSPA1B protein affects the reaction [KU-32 compound inhibits the reaction [the compound results in decreased transmission of nerve impulse]], in Sensory Receptor Cells (PMID 24263156)
- KU-32 compound inhibits the reaction [the compound affects transmission of nerve impulse], in Motor Neurons (PMID 20711301)
- KU-32 compound inhibits the reaction [the compound results in decreased transmission of nerve impulse], in Sensory Receptor Cells (PMID 24263156)
- the compound affects transmission of nerve impulse, in Motor Neurons (PMID 20711301)
- the compound results in decreased transmission of nerve impulse, in Sensory Receptor Cells (PMID 24263156)
- the compound results in decreased transmission of nerve impulse, in Sciatic Nerve (PMID 39299373)
- asiatic acid inhibits the reaction [the compound results in increased triglyceride biosynthetic process], in Plasma (PMID 30802477)
- asiatic acid promotes the reaction [Carnosine inhibits the reaction [the compound results in increased triglyceride biosynthetic process]], in Plasma (PMID 30802477)
- Carnosine inhibits the reaction [the compound results in increased triglyceride biosynthetic process], in Plasma (PMID 30802477)
- Carnosine promotes the reaction [asiatic acid inhibits the reaction [the compound results in increased triglyceride biosynthetic process]], in Plasma (PMID 30802477)
- [Dietary Fats co-treated with the compound] results in increased triglyceride biosynthetic process, in Liver (PMID 27769711)
- [Dietary Sugars co-treated with Dietary Fats co-treated with the compound] results in increased triglyceride biosynthetic process, in Serum (PMID 31743741)
- [[Dietary Sugars co-treated with Dietary Fats co-treated with the compound] results in increased triglyceride biosynthetic process] which results in increased abundance of Triglycerides, in Serum (PMID 31743741)
- esculetin inhibits the reaction [[Dietary Fats co-treated with the compound] results in increased triglyceride biosynthetic process], in Liver (PMID 27769711)
- Metformin inhibits the reaction [[[Dietary Sugars co-treated with Dietary Fats co-treated with the compound] results in increased triglyceride biosynthetic process] which results in increased abundance of Triglycerides], in Serum (PMID 31743741)
- perilla seed oil inhibits the reaction [[[Dietary Sugars co-treated with Dietary Fats co-treated with the compound] results in increased triglyceride biosynthetic process] which results in increased abundance of Triglycerides], in Serum (PMID 31743741)
- PQQ Cofactor inhibits the reaction [the compound results in increased triglyceride biosynthetic process] (PMID 26343954)
- the compound results in increased triglyceride biosynthetic process (PMID 26343954)
- the compound results in increased triglyceride biosynthetic process, in Plasma (PMID 30802477)
- [Dietary Fats co-treated with the compound] results in decreased triglyceride homeostasis, in Blood (PMID 29382564)
- [Dietary Fats co-treated with the compound] results in decreased triglyceride homeostasis, in Plasma (PMID 29988851, 33812996)
- [Dietary Fats co-treated with the compound] results in decreased triglyceride homeostasis, in Kidney (PMID 29988851)
- [Dietary Fats co-treated with the compound] results in decreased triglyceride homeostasis, in Liver (PMID 33812996)
- [[Dietary Fats co-treated with the compound] results in decreased triglyceride homeostasis] which results in increased abundance of Triglycerides, in Blood (PMID 29382564)
- [[Dietary Fats co-treated with the compound] results in decreased triglyceride homeostasis] which results in increased abundance of Triglycerides, in Plasma (PMID 29988851, 33812996)
- [[Dietary Fats co-treated with the compound] results in decreased triglyceride homeostasis] which results in increased abundance of Triglycerides, in Kidney (PMID 29988851)
- [[Dietary Fats co-treated with the compound] results in decreased triglyceride homeostasis] which results in increased abundance of Triglycerides, in Liver (PMID 33812996)
- Glucagon analog inhibits the reaction [[Dietary Fats co-treated with the compound] results in decreased triglyceride homeostasis], in Plasma (PMID 29988851)
- Glucagon analog inhibits the reaction [[Dietary Fats co-treated with the compound] results in decreased triglyceride homeostasis], in Kidney (PMID 29988851)
- Glucagon analog inhibits the reaction [[[Dietary Fats co-treated with the compound] results in decreased triglyceride homeostasis] which results in increased abundance of Triglycerides], in Plasma (PMID 29988851)
- Glucagon analog inhibits the reaction [[[Dietary Fats co-treated with the compound] results in decreased triglyceride homeostasis] which results in increased abundance of Triglycerides], in Kidney (PMID 29988851)
- NUS1 protein inhibits the reaction [[Dietary Fats co-treated with the compound] results in decreased triglyceride homeostasis], in Plasma (PMID 33812996)
- NUS1 protein inhibits the reaction [[Dietary Fats co-treated with the compound] results in decreased triglyceride homeostasis], in Liver (PMID 33812996)
- NUS1 protein inhibits the reaction [[[Dietary Fats co-treated with the compound] results in decreased triglyceride homeostasis] which results in increased abundance of Triglycerides], in Liver (PMID 33812996)
- NUS1 protein inhibits the reaction [[[Dietary Fats co-treated with the compound] results in decreased triglyceride homeostasis] which results in increased abundance of Triglycerides], in Plasma (PMID 33812996)
- Acrylamide promotes the reaction [[the compound affects triglyceride metabolic process] which results in decreased abundance of Triglycerides], in Serum (PMID 34896238)
- Acrylamide promotes the reaction [[the compound affects triglyceride metabolic process] which results in decreased abundance of Triglycerides], in Liver (PMID 34896238)
- [Dietary Fats co-treated with the compound] affects triglyceride metabolic process, in Serum (PMID 33359794)
- [[Dietary Fats co-treated with the compound] affects triglyceride metabolic process] which results in increased abundance of Triglycerides, in Serum (PMID 33359794)
- Diethylhexyl Phthalate promotes the reaction [[[the compound co-treated with Dietary Fats] affects triglyceride metabolic process] which results in increased abundance of Triglycerides], in Serum (PMID 33484791)
- ginsenoside Rg3 inhibits the reaction [[[the compound co-treated with Dietary Fats] affects triglyceride metabolic process] which results in increased abundance of Triglycerides], in Serum (PMID 39579577)
- ginsenoside Rh4 inhibits the reaction [[[Dietary Fats co-treated with the compound] affects triglyceride metabolic process] which results in increased abundance of Triglycerides], in Serum (PMID 33359794)
- Metformin inhibits the reaction [[[the compound co-treated with Dietary Fats] affects triglyceride metabolic process] which results in increased abundance of Triglycerides], in Serum (PMID 37337224)
- omaveloxolone analog inhibits the reaction [[[the compound co-treated with Dietary Fats] affects triglyceride metabolic process] which results in increased abundance of Triglycerides], in Liver (PMID 32410268)
- salvianolic acid A affects the reaction [[[the compound co-treated with [APOE protein affects the susceptibility to Dietary Fats]] affects triglyceride metabolic process] which affects the abundance of Triglycerides], in Liver (PMID 39047806)
- scutellarin inhibits the reaction [[[the compound co-treated with Dietary Fats] affects triglyceride metabolic process] which results in increased abundance of Triglycerides], in Serum (PMID 34610774)
- the compound affects triglyceride metabolic process, in Serum (PMID 34896238)
- the compound affects triglyceride metabolic process, in Liver (PMID 34896238)
- [the compound affects triglyceride metabolic process] which results in decreased abundance of Triglycerides, in Serum (PMID 34896238)
- [the compound affects triglyceride metabolic process] which results in decreased abundance of Triglycerides, in Liver (PMID 34896238)
- [the compound co-treated with [APOE protein affects the susceptibility to Dietary Fats]] affects triglyceride metabolic process, in Liver (PMID 39047806)
- [[the compound co-treated with [APOE protein affects the susceptibility to Dietary Fats]] affects triglyceride metabolic process] which affects the abundance of Triglycerides, in Liver (PMID 39047806)
- [the compound co-treated with Dietary Fats] affects triglyceride metabolic process, in Liver (PMID 32410268)
- [the compound co-treated with Dietary Fats] affects triglyceride metabolic process, in Serum (PMID 33484791, 34610774, 37337224)
- [[the compound co-treated with Dietary Fats] affects triglyceride metabolic process] which results in increased abundance of Triglycerides, in Liver (PMID 32410268)
- [[the compound co-treated with Dietary Fats] affects triglyceride metabolic process] which results in increased abundance of Triglycerides, in Serum (PMID 33484791, 34610774, 37337224)
- tianhuang inhibits the reaction [[[the compound co-treated with Dietary Fats] affects triglyceride metabolic process] which results in increased abundance of Triglycerides], in Serum (PMID 37337224)
- Curcumin analog inhibits the reaction [the compound results in decreased urate metabolic process], in Blood (PMID 28700904)
- Curcumin analog inhibits the reaction [[the compound results in decreased urate metabolic process] which results in increased abundance of Urea], in Blood (PMID 28700904)
- Curcumin inhibits the reaction [the compound results in decreased urate metabolic process], in Blood (PMID 28700904)
- Curcumin inhibits the reaction [[the compound results in decreased urate metabolic process] which results in increased abundance of Urea], in Blood (PMID 28700904)
- [Dietary Fats co-treated with the compound] results in decreased urate metabolic process, in Plasma (PMID 29988851)
- [[Dietary Fats co-treated with the compound] results in decreased urate metabolic process] which results in increased abundance of Urea, in Plasma (PMID 29988851)
- Glucagon analog inhibits the reaction [[Dietary Fats co-treated with the compound] results in decreased urate metabolic process], in Plasma (PMID 29988851)
- Glucagon analog inhibits the reaction [[[Dietary Fats co-treated with the compound] results in decreased urate metabolic process] which results in increased abundance of Urea], in Plasma (PMID 29988851)
- [the compound co-treated with Dietary Fats] affects urate metabolic process, in Serum (PMID 39265716)
- [[the compound co-treated with Dietary Fats] affects urate metabolic process] which results in increased abundance of Uric Acid, in Serum (PMID 39265716)
- the compound results in decreased urate metabolic process, in Blood (PMID 28700904)
- [the compound results in decreased urate metabolic process] which results in increased abundance of Urea, in Blood (PMID 28700904)
- the compound results in decreased vacuole organization, in Sertoli Cells, Mitochondria (PMID 31682803)
- the compound inhibits the reaction [Acetylcholine inhibits the reaction [Phenylephrine results in increased vasoconstriction]], in Aorta, Endothelial Cells (PMID 29059224)
- the compound promotes the reaction [Phenylephrine results in increased vasoconstriction], in Aorta, Endothelial Cells (PMID 29059224)
- ATP7A gene mutant form promotes the reaction [the compound inhibits the reaction [Acetylcholine results in increased vasodilation]], in Mesenteric Arteries (PMID 23884884)
- ATP7A protein inhibits the reaction [the compound inhibits the reaction [Acetylcholine results in increased vasodilation]], in Mesenteric Arteries (PMID 23884884)
- FeCl tetrakis-2-(triethyleneglycolmonomethylether)pyridylporphyrin inhibits the reaction [the compound inhibits the reaction [Acetylcholine results in increased vasodilation]], in Endothelium (PMID 12477967)
- SOD3 gene mutant form promotes the reaction [the compound inhibits the reaction [Acetylcholine results in increased vasodilation]], in Mesenteric Arteries (PMID 23884884)
- SOD3 protein inhibits the reaction [the compound inhibits the reaction [Acetylcholine results in increased vasodilation]], in Mesenteric Arteries (PMID 23884884)
- the compound inhibits the reaction [Acetylcholine results in increased vasodilation], in Mesenteric Arteries (PMID 23884884)
- the compound inhibits the reaction [Acetylcholine results in increased vasodilation], in Aorta (PMID 23884884)
- the compound inhibits the reaction [Acetylcholine results in increased vasodilation], in Endothelium (PMID 12477967)
- tempol inhibits the reaction [ATP7A gene mutant form promotes the reaction [the compound inhibits the reaction [Acetylcholine results in increased vasodilation]]], in Mesenteric Arteries (PMID 23884884)
- tempol inhibits the reaction [SOD3 gene mutant form promotes the reaction [the compound inhibits the reaction [Acetylcholine results in increased vasodilation]]], in Mesenteric Arteries (PMID 23884884)
- tempol inhibits the reaction [the compound inhibits the reaction [Acetylcholine results in increased vasodilation]], in Mesenteric Arteries (PMID 23884884)
- [the compound co-treated with Dietary Fats] results in increased white fat cell proliferation, in Epididymis (PMID 37337224)
- tianhuang inhibits the reaction [[the compound co-treated with Dietary Fats] results in increased white fat cell proliferation], in Epididymis (PMID 37337224)
- the compound results in decreased wound healing, in Skin (PMID 27288104)
- [the compound results in increased activity of PARP1 protein] which results in decreased wound healing, in Skin (PMID 27288104)
- bisphenol A inhibits the reaction [the compound results in decreased wound healing, spreading of cells], in Dermis (PMID 35051763)
- the compound results in decreased wound healing, spreading of cells, in Dermis (PMID 35051763)

Compound: Streptozocin (MeSH D013311)
